# guanidinopropionase
EC 3.5.3.17
Class: Hydrolases > Acting on carbon-nitrogen bonds, other than peptide bonds > In linear amidines
Systematic name: 3-guanidinopropanoate amidinopropionase
Also called: GPase; GPH

Reaction:
3-guanidinopropanoate + H2O = beta-alanine + urea

Reactions in KEGG:
3-Guanidinopropanoate + H2O <=> beta-Alanine + Urea (R00913)

Substrates:
3-guanidinopropanoate; H2O

Products:
beta-alanine; urea

Comment:
Requires Mn2+. Also acts, more slowly, on taurocyamine and 4-guanidinobutanoate.

Orthologs:
guanidinopropionase (gpuA, K18459)
taurocyamine/4-guanidinobutanoate/3-guanidinopropanoate hydrolase (GDAH, AGMAT, K27001): human AGMAT

History:
EC 3.5.3.17 created 1989

References:
Yorifuji T et al. Characterization of 3-guanidinopropionate amidinohydrolase from Pseudomonas aeruginosa and a comparative study with 4-guanidinobutyrate amidinohydrolase from another Pseudomonas. Agric Biol Chem 46:1361-1363 (1982)
